HIV-1 Nef: Negative effector of Fas and TNF-alpha

Organism: Homo sapiens
Source: NCI-Nature Pathway Interaction Database hivnefpathway

Outcomes:
- protein ubiquitination: activated by: IKK alpha (CHUK) {active}
- degradation: activated by: Caspase 3 (CASP3) {active}
- degradation: activated by: Caspase 6 (CASP6) {active}
- degradation: activated by: Caspase 7 (CASP7) {active}

Steps (the source gives no order; links and order are inferred where one step's product is used by another):

Reaction 1: Complex assembly
Reaction: FAS/FADD/DAXX/Ask1/Caspase 8/Caspase 8 + FASLG [extracellular region] → FAS/FADD/DAXX/Ask1/Caspase 8/Caspase 8/FASLG
Where:
  FAS/FADD/DAXX/Ask1/Caspase 8/Caspase 8 = complex of ASK1 (MAP3K5), DAXX, FADD, 2 Caspase 8 (CASP8), FAS
  FAS/FADD/DAXX/Ask1/Caspase 8/Caspase 8/FASLG = complex of ASK1 (MAP3K5), FASLG, DAXX, FADD, 2 Caspase 8 (CASP8), FAS
References, PMID: 9740801
Followed by: step 8, step 12, step 17, step 2

Reaction 2: Transport
Reaction: BID [cytoplasm] → BID
Catalyst: FAS/FADD/DAXX/Ask1/Caspase 8/Caspase 8/FASLG
References, PMID: 9727492
Followed by: step 3

Reaction 3: Transport
Reaction: Cytochrome C (CYCS) → Cytochrome C (CYCS) [cytoplasm]
Catalyst: BID
References, PMID: 9873064
Followed by: step 4

Reaction 4
Reaction: APAF-1/Caspase 9 → APAF-1/Caspase 9 {active}
Catalyst: Cytochrome C (CYCS) [cytoplasm]
Where:
  APAF-1/Caspase 9 = complex of Caspase 9 (CASP9), APAF-1 (APAF1)
  APAF-1/Caspase 9 {active} = complex of APAF-1 (APAF1), Caspase 9 (CASP9)
References, PMID: 10940292
Followed by: step 5, step 6, step 7

Reaction 5
Reaction: Caspase 3 (CASP3) → Caspase 3 (CASP3) {active}
Catalyst: APAF-1/Caspase 9 {active}
Followed by: degradation

Reaction 6
Reaction: Caspase 6 (CASP6) → Caspase 6 (CASP6) {active}
Catalyst: APAF-1/Caspase 9 {active}
Followed by: degradation

Reaction 7
Reaction: Caspase 7 (CASP7) → Caspase 7 (CASP7) {active}
Catalyst: APAF-1/Caspase 9 {active}
Followed by: degradation

Reaction 8
Reaction: Caspase 8 (4 units) → Caspase 8 (4 units) {active}
Catalyst: FAS/FADD/DAXX/Ask1/Caspase 8/Caspase 8/FASLG
Inhibited by: c-FLIP (CFLAR)
Where:
  Caspase 8 (4 units) = complex of 4 Caspase 8 (CASP8)
  Caspase 8 (4 units) {active} = complex of 4 Caspase 8 (CASP8)
References, PMID: 9184224
Followed by: step 9, step 10, step 11

Reaction 9
Reaction: Caspase 3 (CASP3) → Caspase 3 (CASP3) {active}
Catalyst: Caspase 8 (4 units) {active}
Followed by: degradation

Reaction 10
Reaction: Caspase 6 (CASP6) → Caspase 6 (CASP6) {active}
Catalyst: Caspase 8 (4 units) {active}
Followed by: degradation

Reaction 11
Reaction: Caspase 7 (CASP7) → Caspase 7 (CASP7) {active}
Catalyst: Caspase 8 (4 units) {active}
Followed by: degradation

Reaction 12
Reaction: FAS/FADD/DAXX/Ask1/Caspase 8/Caspase 8/FASLG → FAS/FADD/DAXX/Ask1/Caspase 8/Caspase 8/FASLG {inactive}
Catalyst: NEF
Where:
  FAS/FADD/DAXX/Ask1/Caspase 8/Caspase 8/FASLG {inactive} = complex of ASK1 (MAP3K5), FASLG, DAXX, FADD, 2 Caspase 8 (CASP8), FAS
References, PMID: 11298454

Reaction 13: Complex assembly
Reaction: TNFR1A/BAG4 + TNF-alpha [extracellular region] → TNFR1A/BAG4/TNF-alpha
Where:
  TNFR1A/BAG4 = complex of TNFR1A (TNFRSF1A), BAG4
  TNFR1A/BAG4/TNF-alpha = complex of BAG4, 3 TNFR1A (TNFRSF1A), TNF-alpha
References, PMID: 12748303, 9915703
Followed by: step 14

Reaction 14: Complex assembly
Reaction: TNFR1A/BAG4/TNF-alpha + ASK1 (MAP3K5) [cytoplasm] + RIP (RIPK1) + FADD + RAIDD (CRADD) + TRAF1 + cIAP2 (BIRC3) + TRADD + TRAF2 + Caspase 2 (CASP2) → BAG4 + TNFR1A/Caspase 2/TNF-alpha/FADD/TRADD/RIP/cIAP2/TRAF1/TRAF2/Ask1/RAIDD
Where:
  TNFR1A/Caspase 2/TNF-alpha/FADD/TRADD/RIP/cIAP2/TRAF1/TRAF2/Ask1/RAIDD = complex of ASK1 (MAP3K5), TRAF1, TNFR1A (TNFRSF1A), TNF-alpha, FADD, RIP (RIPK1), RAIDD (CRADD), TRADD, cIAP2 (BIRC3), TRAF2, Caspase 2 (CASP2)
Followed by: step 15, step 17, step 20

Reaction 15
Reaction: NIK (MAP3K14) → NIK (MAP3K14) {active}
Catalyst: TNFR1A/Caspase 2/TNF-alpha/FADD/TRADD/RIP/cIAP2/TRAF1/TRAF2/Ask1/RAIDD
References, PMID: 9020361
Followed by: step 16

Reaction 16
Reaction: IKK alpha (CHUK) → IKK alpha (CHUK) {active}
Catalyst: NIK (MAP3K14) {active}
References, PMID: 9244310
Followed by: protein ubiquitination

Reaction 17
Reaction: MKK7 (MAP2K7) → MKK7 (MAP2K7) {active}
Compartment: cytoplasm
Catalyst: TNFR1A/Caspase 2/TNF-alpha/FADD/TRADD/RIP/cIAP2/TRAF1/TRAF2/Ask1/RAIDD | FAS/FADD/DAXX/Ask1/Caspase 8/Caspase 8/FASLG
References, PMID: 12887920, 9743501, 9215629, 9564042
Followed by: step 18

Reaction 18
Reaction: Jnk1 (MAPK8) → Jnk1 (MAPK8) {active}
Catalyst: MKK7 (MAP2K7) {active} [cytoplasm]
Followed by: step 19

Reaction 19
Reaction: BCL2 → BCL2 {inactive}
Catalyst: Jnk1 (MAPK8) {active}

Reaction 20
Reaction: TNFR1A/Caspase 2/TNF-alpha/FADD/TRADD/RIP/cIAP2/TRAF1/TRAF2/Ask1/RAIDD → TNFR1A/Caspase 2/TNF-alpha/FADD/TRADD/RIP/cIAP2/TRAF1/TRAF2/Ask1/RAIDD {inactive}
Catalyst: NEF
Where:
  TNFR1A/Caspase 2/TNF-alpha/FADD/TRADD/RIP/cIAP2/TRAF1/TRAF2/Ask1/RAIDD {inactive} = complex of ASK1 (MAP3K5), TRAF1, TNFR1A (TNFRSF1A), TNF-alpha, FADD, RIP (RIPK1), RAIDD (CRADD), TRADD, cIAP2 (BIRC3), TRAF2, Caspase 2 (CASP2)
References, PMID: 11298454

Reaction 21: Complex assembly
Reaction: TCRz (CD247) + NEF → TCRz/NEF
Where:
  TCRz/NEF = complex of TCRz (CD247), NEF
References, PMID: 10224289
Followed by: step 22

Reaction 22: Gene expression
Product: FASLG
Activated by: TCRz/NEF

Reaction 23: Gene expression
Product: cIAP2 (BIRC3)
Compartment: cytoplasm
Activated by: NF-kappa-B/RelA/I kappa B alpha/ubiquitin
Where:
  NF-kappa-B/RelA/I kappa B alpha/ubiquitin = complex of NF-kappa-B (NFKB1) {ubiquitinylated lysine}, RelA {ubiquitinylated lysine}, I kappa B alpha (NFKBIA) {ubiquitinylated lysine}
References, PMID: 9294162
Followed by: step 24, step 25, step 26

Reaction 24
Reaction: Caspase 3 (CASP3) → Caspase 3 (CASP3) {inactive}
Catalyst: cIAP2 (BIRC3) [cytoplasm]
References, PMID: 9384571

Reaction 25
Reaction: APAF-1/Caspase 9 → APAF-1/Caspase 9 {inactive}
Catalyst: cIAP2 (BIRC3) [cytoplasm]
Where:
  APAF-1/Caspase 9 {inactive} = complex of Caspase 9 (CASP9), APAF-1 (APAF1)

Reaction 26
Reaction: Caspase 7 (CASP7) → Caspase 7 (CASP7) {inactive}
Catalyst: cIAP2 (BIRC3) [cytoplasm]
References, PMID: 9230442

Members (33): APAF1, BAG4, BCL2, BID, BIRC3, CASP2, CASP3, CASP6, CASP7, CASP8, CASP9, CD247, CFLAR, CHUK, CRADD, CYCS, DAXX, FADD, FAS, FASLG, MAP2K7, MAP3K14, MAP3K5, MAPK8, NFKB1, NFKBIA, RELA, RIPK1, TNF, TNFRSF1A, TRADD, TRAF1, TRAF2
HIV-1 M:B_HXB2R genes: nef